Organism: Homo sapiens
Source: CSPA celltype, cell type

Members (308):
1. ABCA8, ABI3BP, ACE, ACKR3, ACP2, ADAM10, ADAM17, ADAMTSL4, ADCY6, ADGRE5, ADGRF5, ADGRL4, ADRA2A, AGRN, AGTR1, AHSG, ALPL, AMBP, ANO6, ANPEP, ANTXR1, AOC3, APLNR, APMAP, APOB, APOD, APOH, AQP1, ASAH1, ASPH, ASPN, ATP1B3, BCAM, BGN, BPNT2, BSG, BST1, BST2, C4BPB, CACNA2D1, CADM1, CADM2, CADM3, CALCRL, CCT4, CD109, CD151, CD163, CD200, CD276
2. CD34, CD36, CD40, CD44, CD46, CD47, CD55, CD58, CD59, CD63, CD68, CD74, CDH13, CDH2, CDH5, CEACAM1, CEMIP2, CES1, CFH, CLDND1, CLEC1B, CLMP, CLU, COL14A1, COL6A1, COL6A2, COL6A3, COL6A6, COLEC12, CP, CPM, CREG1, CSPG4, CTSC, CTSD, CYBB, DAG1, DCN, DPP4, DSG2, EDNRA, EGFR, ELANE, EMB, EMC1, EMP1, EMP2, EMP3, ENPEP, ENPP1
3. ENTPD1, EPHB1, EPX, ERAP2, ESAM, F13A1, F2, F3, FAM171A1, FAM234A, FAP, FBLN2, FBN1, FCGR1A, FCGRT, FLNA, FZD4, GAPDHS, GGT5, GPC4, GPM6B, GPNMB, GPR107, GPR155, GRN, GUSB, HEPACAM, HGSNAT, HLA-DPA1, HLA-DPB1, HLA-DQA1, HLA-DQB2, HLA-DRA, HLA-DRB5, HP, HPX, HSD11B1, HSP90B1, HYOU1, ICAM1, ICAM2, ICAM3, ICAM5, IFNGR1, IGHG2, IGHM, IGSF1, IGSF8, INSR, ITGA1
4. ITGA2, ITGA3, ITGA5, ITGA6, ITGA7, ITGA9, ITGAM, ITGAV, ITGAX, ITGB1, ITGB2, ITGB3, ITGB4, ITGB5, JAM2, KNG1, L1CAM, LAIR1, LAMA2, LAMA4, LAMA5, LAMB1, LAMB2, LAMC1, LAMP1, LAMP2, LGALS3BP, LMBRD1, LNPEP, LRP1, LRRC8C, LRRN4CL, LTF, LUM, LY75, M6PR, MCAM, MFAP4, MFAP5, MFGE8, MME, MMRN1, MPIG6B, MPO, MPZ, MPZL1, MPZL2, MRC2, MSLN, MST1R
5. MYH11, NCAM1, NECTIN2, NID2, NPC1, NPTN, NPY1R, NRP1, NT5E, OGN, ORM1, PCDHA11, PCYOX1, PDE4B, PECAM1, PIEZO1, PIGS, PLAUR, PLBD2, PLD3, PLOD1, PLOD2, PLOD3, PLPP1, PLTP, PLVAP, PLXNB1, PLXNB2, PLXND1, PODXL, PON1, PON2, PRELP, PRNP, PROCR, PTGFRN, PTPRC, PTPRJ, PTPRK, PTPRM, RAMP3, RERG, S1PR1, S1PR2, SCARA5, SCARB1, SCARB2, SCN4B, SCN7A, SEL1L
6. SELP, SERPINA1, SERPINA3, SERPINH1, SGCB, SGCD, SGCE, SIGLEC1, SIGLEC5, SIRPA, SLC12A2, SLC15A4, SLC1A4, SLC1A5, SLC29A1, SLC2A1, SLC2A4, SLC2A5, SLC3A2, SLC43A3, SLC44A2, SLC46A1, SLC6A2, SLCO2A1, SLCO3A1, SORT1, SPPL2B, SSR1, STAB1, STEAP4, STIM1, STT3B, SULF1, SUN2, SUSD2, SYPL1, TFRC, TGFBR2, THY1, TM9SF3, TMEM245, TMEM87A, TNC, TPBG, TRHDE, TRPC6, TSPAN13, TSPAN15, TSPAN3, TSPAN4
7. TSPAN6, TSPAN8, VCAN, VNN1, VNN2, VSIR, VTN, VWF

Category: Adipocytes